Pathway figure: Inflammation and ROS
Paper: Reactive Oxygen Species: Drivers of Physiological and Pathological Processes. Javier Checa, et al. J Inflamm Res. 2020;13:1057-1073. PMC7719303, F2
Candidate Homo sapiens genes, from OCR of the figure and alias matching: SOD3, RFK, RIPK1, TXNIP, NOXA1, NOXO1, TRAF2, NLRP3, DIABLO, CXCL12, IL1B, IL16, TRADD, FADD, ROMO1

Caption: Inflammation and ROS. Elevated ROS production as a result of inflammatory signaling can mediate canonical NF-κB activation and downstream inflammatory gene induction, proteasome activity, antioxidant gene transcription, inflammasome activation, and cytokine secretion. The intricate balance between cell death and cell survival is largely modulated by intracellular ROS generation. In general, high intracellular ROS generation causes cell death by activation of cell death pathways (mitochondrial-dependent and -independent), whereas low levels of ROS act as signaling molecules that facilitate cell survival. Death receptors such as TNFR1 cause cell death by inducing high intracellular ROS production. The binding of TNF-α to TNFR1 recruits proteins such as TRADD and TRAF2 to activate TNFR1 signaling. The associated TRADD further recruits FADD and pro-caspase-8, and this whole signaling complex known as DISC is endocytosed, resulting in caspase-8 activation. Similar to TNFR1, the extent of caspase-8 activation determines whether a cell will follow a mitochondrial-dependent pathway or an independent pathway. Low caspase-8 activation follows a mitochondrial-dependent amplification loop which causes Cyt-C release. The released Cyt-C then subsequently binds Apaf-1 and caspase-9 and activates effector caspases such as caspase-3, which causes cell death. In the event of significant caspase-8 activation, it directly activates caspase-3 independent of mitochondria. High intracellular ROS induce sustained JNK activation and causes mitochondrial Cyt-C-dependent cell death. TNFR1 signaling also activates the NF-κB transcription factor by recruiting TRAF-2 and RIPK1 proteins. NF-κB activation is involved in the transcription of anti-apoptotic signaling proteins such as cIAP-2 and Bcl-xL. On the other hand, TNF can activate the NOX1 (neutrophilic) or NOX2 (epithelial) complex. The first step of NOX1/2 activation is the interaction of the cytosolic domain of TNFR1 with RFK and p22phox. The activated NOX complex converts extracellular O2 into O2-•, which extracellular SOD3 then converts into extracellular H2O2. The generated H2O2 passes freely through the plasma membrane and acts as a major source of intracellular ROS. Furthermore, TNF-induced formation of complex II leads to interactions between activated caspase-8, ROMO1 and Bcl-XL in the outer mitochondrial membrane, which reduce mitochondrial membrane potential, triggering MOMP and the production of MtROS. Conversely, if the levels of caspase-8 are high, TNF can activate directly caspase-3 independent of mitochondria, leading to apoptosis. Additionally, Ca2+-activated DUOX produces even more H2O2, which joins the cycle. Another important role of MtROS is the regulation of the inflammasome. MtROS are involved in immune cell activation during inflammation and are primary regulators of NLRP3 inflammasome activation. These high-molecular-weight complexes activate inflammatory caspases (caspase-1 and −11) and cytokines (IL-1β and IL-18). Also illustrated are ROS activating NF-κB directly or indirectly by inhibiting IKK phosphatases, and JNK stimulating mitochondrial ROS production through SAB.
